Pathway figure: Chronic Restraint Stress-Induced Muscle Atrophy Leads to Fatigue in Mice by Inhibiting the AMPK Signaling Pathway
Paper: Chronic Restraint Stress-Induced Muscle Atrophy Leads to Fatigue in Mice by Inhibiting the AMPK Signaling Pathway. Zhi Wang, et al. Biomedicines. 2021 Oct;9(10):1321. PMC8533263, F8

Caption: Schematic diagram of the molecular target pathways involved in CRS-induced fatigue. CRS suppressed AMPK phosphorylation and then inhibited AMPK/PGC-1α signaling pathway cascade, thereby subsequently inducing muscle atrophy, decreasing type I muscle fibers, decreasing mitochondrial biogenesis, and suppressing protective mitophagy of the gastrocnemius.
